Regulon: MntR regulon
Organism: Bradyrhizobium sp. BTAi1
Source: RegPrecise 3
Regulator type: Transcription factor
Regulation mode: repressor
Size: 2 genes in 2 operons
Method: comparative genomics reconstruction; positions are relative to the first gene's start codon
Biological process: Manganese homeostasis
Effector: Manganese ion, (Mn2+)
Regulator family: DtxR
Regulator locus tag: BBta_1555
Regulog: MntR - Rhizobiales

Regulated operons:
- mntR. Site: GATATAGCTTCTGCTACATT at -127 (score 5.4). Genes: mntR (BBta_1555): Manganese homeostasis transcriptional regulator MntR, DtxR family.
- mntH. Site: AATGTAGCAGAAGCTATATC at -92 (score 5.4). Genes: mntH (BBta_1556): Manganese transporter, NRAMP family.
